Text mining of the figure suggests these Homo sapiens genes: CGAS, IFI16, AIM2, TLR9, TLR3, TLR7, TRAF3, TRAF6, MYD88, IRF3, PIN1, PTEN, IRF7

Caption: Schematic representation of the regulation of the anti-viral signaling pathway. Following recognition of viral products by their cognate pattern recognition receptors (PRRs), including endosomal-localized Toll-like receptors (TLRs), intracellular cytoplasmic sensors RIG-I-like receptors (RLRs) and DNA sensors can recruit different adaptor proteins (TRIF, MyD88, mitochondria-localized IPS-1 or STING, an endoplasmic reticulum resident protein) to activate TBK1/IKKɛ and the IKK complex. Activated TBK1 and IKKɛ then phosphorylate IRF3, trigger its dimerization and nuclear translocation and activate NF-κB subunits, resulting in the induction of genes encoding type I IFNs and pro-inflammatory cytokines. After sensing viruses by a cytosolic DNA sensor, AIM2 also induces the conversion of the inactive form of proIL-1β to its bioactive form of IL-1β cytokine through an inflammasome complex that consists of ASC and caspase-1 for viral restriction. These anti-viral signaling pathways are tightly regulated by endogenous regulators at multiple levels. A20 modulates IRF3 activity by interacting with TBK1 and IKKɛ, and inhibits dimerization of IRF3, resulting in the suppression of the IFN response. PIN1 modulates polyubiquitination and proteasomal-dependent degradation of IRF3. FoxO1 promotes K-48 linked polyubiquitination and degradation of IRF3. PTEN selectively suppress IRF3 function by dephosphorylation via its phosphatase activity. Recently, YAP has been identified as an endogenous modulator of IRF3 activity. It modulates IRF3 function as follows: the transcriptional regulator YAP blocks. (1) the dimerization of the transcription factor IRF3 and its impaired translocation upon viral infection. (2) The kinase IKKɛ targets YAP for phosphorylation and 3. lysosomal-mediated proteasomal degradation, which leads to enhanced anti-viral responses. Gray arrow, stimulators; Red ground line, negative regulator; Red box; other known negative regulators of IRF3.
Paper: Balancing anti-viral innate immunity and immune homeostasis. Shalabh Mishra, et al. Cell Mol Immunol. 2018 Apr;15(4):408-410. PMC6052836, F1
Pathway figure: The regulation of the anti-viral signaling pathway
